Category: Cell division
Organism: Homo sapiens
Source: UniProt keyword, keyword

Members (395):
ABRAXAS2, ACTR8, AHCTF1, ANAPC1, ANAPC10, ANAPC11, ANAPC13, ANAPC15, ANAPC16, ANAPC2, ANAPC4, ANAPC5, ANAPC7, ANKLE2, ANKRD53, ANLN, ANXA11, ARF6, ARHGEF2, ARL3, ARL8A, ARL8B, ARPP19, ASPM, ATXN10, AURKA, AURKB, AURKC, BABAM1, BABAM2, BECN1, BIN3, BIRC5, BIRC6, BOD1, BOD1L2, BORA, BRCC3, BRSK2, BUB1, BUB1B, BUB3, CABLES1, CABLES2, CCDC124, CCDC66, CCNA1, CCNA2, CCNB1, CCNB2
CCNB3, CCND1, CCND2, CCND3, CCNE1, CCNE2, CCNF, CCNG1, CCNG2, CCNK, CCNO, CCNT1, CCNT2, CCNY, CCSAP, CD2AP, CDC14A, CDC16, CDC20, CDC23, CDC25A, CDC25B, CDC25C, CDC26, CDC6, CDC7, CDCA2, CDCA3, CDCA5, CDCA8, CDK1, CDK14, CDK2, CDK20, CDK3, CDK4, CDK5, CDK6, CDK7, CDT1, CENPA, CENPC, CENPE, CENPF, CENPS, CENPT, CENPV, CENPW, CENPX, CEP164
CEP55, CEP63, CETN1, CETN2, CETN3, CHEK2, CHFR, CHMP1A, CHMP1B, CHMP3, CIB1, CINP, CIT, CKAP5, CKS1B, CKS2, CLASP1, CLASP2, CLTA, CLTC, CNTRL, CNTROB, CSNK1A1, CTDP1, CUL3, CUZD1, DCDC1, DCLRE1A, DCTN1, DCTN3, DIS3L2, DSN1, DYNC1H1, DYNC1LI1, DYNLT1, DYNLT3, DYRK3, E4F1, ECT2, EML3, EML4, ENSA, ENTR1, EPB41, EPB41L2, ERCC6L, EVI5, FAM83D, FBXL7, FBXO5
FIGN, FSD1, FZR1, GNAI1, GNAI2, GNAI3, GOLGA2, GPSM2, HAUS1, HAUS2, HAUS3, HAUS4, HAUS5, HAUS6, HAUS7, HAUS8, HELLS, HEPACAM2, HMCN1, HMGA2, HNRNPU, INCENP, INO80, INTS13, IST1, ITGB3BP, JTB, KATNA1, KATNB1, KIF11, KIF13A, KIF18B, KIF20B, KIF23, KIF2A, KIF2B, KIF2C, KIFC1, KLHDC8B, KLHL13, KLHL18, KLHL21, KLHL22, KLHL42, KLHL9, KMT5A, KNL1, KNSTRN, KNTC1, LATS1
LATS2, LIG1, LIG3, LIG4, LLGL2, LMLN, LRRCC1, LZTS2, MAD1L1, MAD2L1, MAD2L2, MAEA, MAP10, MAP9, MAPRE1, MAPRE2, MAPRE3, MARK4, MASTL, MAU2, MCMBP, MICAL3, MIS12, MIS18A, MIS18BP1, MISP, MITD1, MPLKIP, MTCL1, MTCL2, NCAPD2, NCAPD3, NCAPG, NCAPG2, NCAPH, NDC80, NDE1, NEDD1, NEDD9, NEK1, NEK2, NEK3, NEK4, NEK6, NEK9, NR3C1, NRDE2, NSL1, NSMCE2, NSUN2
NUDC, NUF2, NUMA1, NUP37, NUP43, NUSAP1, OIP5, P69208, PAFAH1B1, PARD3, PARD3B, PARD6A, PARD6B, PARD6G, PDCD6IP, PDS5A, PDS5B, PELO, PHF13, PIK3C3, PIMREG, PKN2, PLK1, PLK5, PMF1, POGZ, PPP1CA, PPP1CB, PPP1CC, PPP1R1C, PPP2R2D, PRC1, PRKCE, PRPF40A, PSRC1, PTTG1, RAB11FIP3, RACGAP1, RAD21, RAE1, RALA, RALB, RAN, RBBP8, RCC1, RCC2, RECQL5, REEP3, REEP4, RGS14
RHOA, RNF8, RPS3, RUVBL1, SAC3D1, SAPCD2, SDE2, SEH1L, SENP5, SEPTIN1, SEPTIN10, SEPTIN11, SEPTIN12, SEPTIN14, SEPTIN2, SEPTIN3, SEPTIN4, SEPTIN5, SEPTIN6, SEPTIN7, SEPTIN9, SETDB2, SGO1, SGO2, SIRT2, SKA1, SKA2, SKA3, SMC1A, SMC2, SMC3, SMC4, SMC5, SNX18, SNX33, SNX9, SPAG5, SPAST, SPC24, SPC25, SPDL1, SPECC1L, SPICE1, SPOUT1, SSNA1, STAG1, STAG2, STOX1, SYCE1, SYCE2
SYCE3, SYCP1, SYCP2, SYCP3, TACC1, TACC3, TENT4B, TERF1, TEX14, TIMELESS, TIPIN, TNKS, TPPP, TPR, TPX2, TRIOBP, TSG101, TTC19, TTC28, TXNL4A, UBE2C, UBE2I, UBE2S, USP16, USP37, USP39, USP44, USP9X, VPS4A, VPS4B, VRK1, WAPL, WASL, WEE1, YTHDF2, ZC3HC1, ZFYVE19, ZFYVE26, ZNF16, ZNF207, ZNF830, ZNRD2, ZW10, ZWILCH, ZWINT